ATG9A (ATG9 autophagy related 9 homolog A (S. cerevisiae))
Signalling relations curated in SPIKE. Organism: Homo sapiens.

Upstream: SUPT20H activates (+) ATG9A by physical interaction [Webber 2010, PMID 19893488]
Upstream: hVps34 Complex II activates (+) ATG9A. Promotes fission of Golgi to produce Atg9-vesicles; trafficking of Atg9 from TGN to peripheral vesicles that are positive for LC3-II and Atg16L; requires Bif-1 [Takahashi 2011, PMID 21068542]
Upstream: myosin II activates (+) ATG9A. myosin promotes Atg9 trafficking and redistribution from TGN [Tang 2011, PMID 21169990]
Downstream: ATG9A activates (+) the regulation of Autophagosome by Isolation Membrane, acting on Isolation Membrane [Yamada 2005, PMID 15755735]
Downstream: ATG9A activates (+) Autophagosome. a membrane spanning protein that cycles between TGN and peripheral LC3+ vesicles, recruits membranes to growing autophagosome [Young 2006, PMID 16940348] [Yamada 2005, PMID 15755735]
Downstream: ATG9A activates (+) the regulation of H3K9-met by H3K9-unmet by methylation, acting on H3K9-unmet [Shi 2007, PMID 17909537]
Downstream: ATG9A activates (+) Autophagy by indirect [Yamada 2005, PMID 15755735]
Interacts with: Autophagosome [PMID 16940348, 19590496, 19910472]; Atg9 membranes [PMID 21068542]; TGN [PMID 16940348, 21068542]; SRCAP (Y2H) [PMID 16169070]